# TPP - Cyanobacteria

Organism: Cyanobacteria
Source: RegPrecise 3
Regulator type: RNA regulatory element
Genomes: Synechococcus elongatus PCC 7942 (1 genes); Synechocystis sp. PCC 6803 (1 genes); Synechococcus sp. PCC 7002 (1 genes); Cyanothece sp. PCC 8801 (1 genes); Cyanothece sp. ATCC 51142 (1 genes); Prochlorococcus marinus str. MIT 9313 (1 genes); Synechococcus sp. WH 8102 (1 genes); Nostoc sp. PCC 7120 (1 genes); Thermosynechococcus elongatus BP-1 (1 genes); Trichodesmium erythraeum IMS101 (1 genes); Gloeobacter violaceus PCC 7421 (1 genes); Synechococcus sp. JA-3-3Ab (1 genes); Cyanothece sp. PCC 7425 (1 genes); Microcystis aeruginosa NIES-843 (1 genes)

Regulated gene orthologs, most conserved first:
- thiC (Phosphomethylpyrimidine synthase): 14 of 14 genomes (Synpcc7942_1096, slr0118, SYNPCC7002_A0831, PCC8801_2662, cce_3025, PMT0160, SYNW0140, all0982, null, Tery_2464, gvip148, CYA_0011, Cyan7425_3220, MAE_43400)

Biological process: Thiamine biosynthesis
Effector: Thiamine pyrophosphate
Regulator family: RF00059
